MNXR145406: beta-galactosidase

Reaction: D-galactose + D-glucose = beta-lactose + H2O
Mass and charge balanced.
Compounds:
- D-galactose (MNXM1108176; chebi:4139), C6H12O6, charge 0, SMILES OC[C@H]1OC(O)[C@H](O)[C@@H](O)[C@H]1O
- D-glucose (MNXM1364061; chebi:4167), C6H12O6, charge 0, SMILES OC[C@H]1OC(O)[C@H](O)[C@@H](O)[C@@H]1O
- beta-lactose (MNXM734837; chebi:36218), C12H22O11, charge 0, SMILES OC[C@H]1O[C@@H](O[C@H]2[C@H](O)[C@@H](O)[C@H](O)O[C@@H]2CO)[C@H](O)[C@@H](O)[C@H]1O
- H2O (WATER; mnx:WATER), H2O, charge 0, SMILES [H]O[H]
EC numbers: 3.2.1.23 (beta-galactosidase)

The same reaction in each source database:
- SABIO-RK 9724: H2O + Lactose = D-Glucose + D-Galactose
